SLC9A3R1: innate immunity interactions
Curated in InnateDB. Organism: Homo sapiens.

ADRB2 physically associates with SLC9A3R1 (physical association). pull down, PMID 9560162
SLC9A3R1 (EBP50) physically associates with ADRB2 (physical association). pull down, PMID 15452121
SLC9A3R1 (NHERF) physically associates with ADRB2 (physical association). x-ray crystallography, PMID 11882663
SLC9A3R1 (NHERF) physically associates with CFTR (physical association). x-ray crystallography, PMID 11304524
SLC9A3R1 (NHERF) physically associates with PDGFRA (physical association). x-ray crystallography, PMID 11882663
SLC9A3R1 (NHERF) physically associates with PDGFRB (physical association). x-ray crystallography, PMID 11882663